# Fenoprop
KEGG compound C14532
Also called: 2-(2,4,5-Trichlorophenoxy)propionic acid; 2,4,5-TP; Silvex

## Properties
* Formula: C9H7Cl3O3
* Exact mass: 267.9461
* Mol weight: 269.50

## Classification
* Pesticides > Obsolete pesticides > Plant growth regulators > Auxins

## Cross-references
* CAS: 93-72-1
* PubChem: 17395532
* NIKKAJI: J4.683C
